MNXR102456: Aminophospholipid translocase (pe1819Z1829Z12Z), extracellular

Reaction: Phosphatidylethanolamine (18:1(9Z)/18:2(9Z,12Z)) (MNXM146447) [side 1] + H(+) (MNXM1) [side 2] + ADP (MNXM40333) [side 2] + phosphate (MNXM9) [side 2] = Phosphatidylethanolamine (18:1(9Z)/18:2(9Z,12Z)) (MNXM146447) [side 2] + ATP (MNXM3) [side 2] + H2O (WATER) [side 2]
Mass and charge balanced. Transport between compartments.

The same reaction in each source database:
- BiGG PE1819Z1829Z12Zt (Aminophospholipid translocase (pe1819Z1829Z12Z), extracellular): ADP C10H12N5O10P2 [cytosol] + H+ [cytosol] + Phosphate [cytosol] + Phosphatidylethanolamine (18:1(9Z)/18:2(9Z,12Z)) [extracellular] = ATP C10H12N5O13P3 [cytosol] + H2O H2O [cytosol] + Phosphatidylethanolamine (18:1(9Z)/18:2(9Z,12Z)) [cytosol]
- ModelSEED rxn34438 (Aminophospholipid translocase (pe1819Z1829Z12Z), extracellular; Aminophospholipid translocase (pe1819Z1829Z12Z); R_PE1819Z1829Z12Zt): H2O [inside] + ATP [inside] + phosphatidylethanolamine (18:1(9Z)/18:2(9Z,12Z)) [inside] = ADP [inside] + Phosphate [inside] + H+ [inside] + phosphatidylethanolamine (18:1(9Z)/18:2(9Z,12Z)) [outside]
